MNXR181815: aldehyde dehydrogenase [NAD(P)+]

Reaction: (S)-lactate (MNXM1371363) + 2 H(+) (MNXM1) + NADPH (MNXM738702) = NADP(+) (MNXM5) + (R)-lactaldehyde (MNXM909) + H2O (WATER)
Mass and charge balanced.
EC numbers: 1.2.1.5 (aldehyde dehydrogenase [NAD(P)(+)])

The same reaction in each source database:
- ModelSEED rxn36499 (aldehyde dehydrogenase [NAD(P)+]; ALDEHYDE-DEHYDROGENASE-NADORNOP+-RXN.c.metaexp.CPD-358_L-LACTATE_NADP_NADPH; ALDH; aldehyde:NAD(P)+ oxidoreductase): H2O + NADP + D-Lactaldehyde = NADPH + 2 H+ + L-Lactate
